St8sia2 (MGI:MGI:106020)
Organism: Mus musculus
Type: Gene Ontology causal activity model

Annotated activities:
- St8sia2 has alpha-N-acetylneuraminate alpha-2,8-sialyltransferase activity [direct assay: PMID 7875291]
Other statements:
- St8sia2 (located in early endosome) [direct assay: PMID 23303939]
- St8sia2 (located in recycling endosome) [direct assay: PMID 23303939]